# cytochrome P450 family 26 subfamily A
KEGG ortholog K07437
Symbol: CYP26A
EC: 1.14.14.-

Reactions catalysed:
* Retinoate + [Reduced NADPH---hemoprotein reductase] + Oxygen <=> all-trans-18-Hydroxyretinoic acid + [Oxidized NADPH---hemoprotein reductase] + H2O (R08390)
* Retinoate + [Reduced NADPH---hemoprotein reductase] + Oxygen <=> all-trans-4-Hydroxyretinoic acid + [Oxidized NADPH---hemoprotein reductase] + H2O (R08392)

Pathways:
* Retinol metabolism (map00830)
* Metabolic pathways (map01100)

Functional classification:
* KEGG Orthology (KO) > Brite Hierarchies > Protein families: metabolism > Cytochrome P450
* Cytochrome P450 > Cytochrome P450, animal type > CYP26 family

Genes in model organisms:
* Homo sapiens (human): CYP26A1
* Mus musculus (house mouse): Cyp26a1
* Rattus norvegicus (rat): Cyp26a1
* Danio rerio (zebrafish): cyp26a1

References:
* White JA et al. cDNA cloning of human retinoic acid-metabolizing enzyme (hP450RAI) identifies a novel family of cytochromes P450. J Biol Chem 272:18538-41 (1997) PMID:9228017 [CYP26A1]
